Organism: Homo sapiens

Regulation collected from pathway and interaction resources:
1. Signalling regulators without a cited paper, each acts on [this gene product]: CDK2 [PhosphoSite, iPTMnet]
2. Signalling regulators without a cited paper, each activates [this gene product]: FRK [Wang]
3. AR (Androgen receptor) regulates transcription of [this gene product] [HTRIdb; PMID 20610535]
4. FOXP3 (Forkhead box protein P3) regulates transcription of [this gene product] [HTRIdb; PMID 20554955]
5. Phosphorylation at Thr796 by CDK2 [PhosphoSite]
6. Phosphorylation at Ser798 by CDK2 [PhosphoSite]

Intercellular roles and location: intracellular

Target: RBM27
Identifier: Q9P2N5
Protein name: RNA-binding protein 27